Left side:
- 3',4',7,8-tetrahydroxyflavone [3',4',8-trihydroxyflavone-7-olate]: CHEBI:192774; formula C15H9O6, charge -1; SMILES O=c1cc(-c2ccc(O)c(O)c2)oc2c(O)c([O-])ccc12
- S-adenosyl-L-methionine [S-adenosyl-L-methionine zwitterion]: CHEBI:59789; formula C15H23N6O5S, charge 1; SMILES C[S+](CC[C@H]([NH3+])C(=O)[O-])C[C@H]1O[C@@H](n2cnc3c(N)ncnc32)[C@H](O)[C@@H]1O
Right side:
- 4',7,8-trihydroxy-3'-methoxyflavone-7-olate [4',8-dihydroxy-3'-methoxyflavone-7-olate]: CHEBI:192775; formula C16H11O6, charge -1; SMILES COc1cc(-c2cc(=O)c3ccc([O-])c(O)c3o2)ccc1O
- S-adenosyl-L-homocysteine [S-adenosyl-L-homocysteine zwitterion]: CHEBI:57856; formula C14H20N6O5S, charge 0; SMILES Nc1ncnc2c1ncn2[C@@H]1O[C@H](CSCC[C@H]([NH3+])C(=O)[O-])[C@@H](O)[C@H]1O
- H(+) [hydron]: CHEBI:15378; formula H, charge 1; SMILES [H+]
Reaction SMILES (left to right): O=C1C=C(C2=CC=C(O)C(O)=C2)OC2=C(O)C([O-])=CC=C12.C[S+](CC[C@H]([NH3+])C(=O)[O-])C[C@H]1O[C@@H](N2C=NC3=C2N=CN=C3N)[C@H](O)[C@@H]1O>>COC1=CC(C2=CC(=O)C3=CC=C([O-])C(O)=C3O2)=CC=C1O.NC1=NC=NC2=C1N=CN2[C@@H]1O[C@H](CSCC[C@H]([NH3+])C(=O)[O-])[C@@H](O)[C@H]1O.[H+]
Status: approved, chemically balanced.

Enzymes curated in Swiss-Prot (1 proteins, 1 organisms):
- Mentha piperita (Peppermint) (Mentha aquatica x Mentha spicata): OMT3, Flavonoid 3'-O-methyltransferase 3 (Q6VMV9; physiological direction left-to-right; experimental; PMID:14697269)

Literature: PMID:14697269

These participants make up RHEA:73275: 3',4',7,8-tetrahydroxyflavone + S-adenosyl-L-methionine = 4',7,8-trihydroxy-3'-methoxyflavone-7-olate + S-adenosyl-L-homocysteine + H(+)
